WSCD1 (Homo sapiens): relations recorded in Comparative Toxicogenomics Database
Gene-to-gene relations here were derived automatically, often by joining two papers through a shared chemical. They need not mean that one gene acts on the other.

WSCD1 has its expression controlled by NOG [PMID 27188386].
WSCD1 is affected by 2,3,7,8-tetrachlorodibenzodioxine [PMID 29704546]; CH-223191 [PMID 29704546]; N(alpha)-methyl-L-tryptophan [PMID 31054353]; N-methyl-4-phenylpyridinium [PMID 24810058]; Resveratrol [PMID 23557933]; Vitamin E [PMID 19244175]; aflatoxin B1 [PMID 30157460]; aldehyde [PMID 25014914]; aristolochic acid A [PMID 33212167]; benzo[a]pyrene [PMID 27901495, 30157460]; bis(2-ethylhexyl) phthalate [PMID 31163220]; bisphenol A [PMID 25181051, 31601247, 31715268]; butanal [PMID 26079696]; cadmium atom [PMID 31082426]; dorsomorphin [PMID 27188386]; methylmercury chloride [PMID 28001369]; p-chloromercuribenzoic acid [PMID 26272509, 27188386]; paracetamol [PMID 26690555]; pentanal [PMID 26079696]; phenylmercury acetate [PMID 26272509, 27188386]; propanal [PMID 26079696]; rotenone [PMID 29955902]; sodium arsenite [PMID 29301061]; testosterone [PMID 33359661]; trichostatin A [PMID 24935251, 26272509, 27188386].
WSCD1 is affected by valproic acid [PMID 17963808, 23179753, 24935251, 25716160, 25979313, 26272509 and 2 more]; zoledronic acid [PMID 24714768].